Cd(2+)(in) + H(+)(out) = Cd(2+)(out) + H(+)(in)
Rhea reaction RHEA:28739

Left side:
- Cd(2+) [cadmium(2+)] (inside): CHEBI:48775; formula Cd, charge 2; SMILES [Cd+2]
- H(+) [hydron] (outside): CHEBI:15378; formula H, charge 1; SMILES [H+]
Right side:
- Cd(2+) [cadmium(2+)] (outside): CHEBI:48775; formula Cd, charge 2; SMILES [Cd+2]
- H(+) [hydron] (inside): CHEBI:15378; formula H, charge 1; SMILES [H+]
Reaction SMILES (left to right): [Cd+2].[H+]>>[Cd+2].[H+]
Status: approved, transport across a membrane, chemically balanced.
Cross-references: EcoCyc TRANS-RXN0-244; MetaCyc TRANS-RXN0-244

Enzymes curated in Swiss-Prot (60 proteins, 60 organisms):
- Escherichia coli (strain K12): fieF, Cation-efflux pump FieF (P69380; experimental; PMID:22529353, PMID:16049012, PMID:16790427)
- Shewanella oneidensis (strain ATCC 700550 / JCM 31522 / CIP 106686 / LMG 19005 / NCIMB 14063 / MR-1): fieF, Cation-efflux pump FieF (Q8E919; experimental; PMID:23341604)
- Citrobacter koseri (strain ATCC BAA-895 / CDC 4225-83 / SGSC4696): fieF, Cation-efflux pump FieF (A8AL14; by sequence model)
- Cronobacter sakazakii (strain ATCC BAA-894) (Enterobacter sakazakii): fieF, Cation-efflux pump FieF (A7MQ82; by sequence model)
- Escherichia coli (strain 55989 / EAEC): fieF, Cation-efflux pump FieF (B7LA12; by sequence model)
- Escherichia coli (strain ATCC 8739 / DSM 1576 / NBRC 3972 / NCIMB 8545 / WDCM 00012 / Crooks): fieF, Cation-efflux pump FieF (B1IVG4; by sequence model)
- Escherichia coli (strain K12 / DH10B): fieF, Cation-efflux pump FieF (B1XB81; by sequence model)
- Escherichia coli (strain K12 / MC4100 / BW2952): fieF, Cation-efflux pump FieF (C5A082; by sequence model)
- Escherichia coli (strain SE11): fieF, Cation-efflux pump FieF (B6I4Q7; by sequence model)
- Escherichia coli (strain SMS-3-5 / SECEC): fieF, Cation-efflux pump FieF (B1LNL8; by sequence model)
- Escherichia coli O127:H6 (strain E2348/69 / EPEC): fieF, Cation-efflux pump FieF (B7UNN5; by sequence model)
- Escherichia coli O139:H28 (strain E24377A / ETEC): fieF, Cation-efflux pump FieF (A7ZUC8; by sequence model)
- Escherichia coli O157:H7: fieF, Cation-efflux pump FieF (P69381; by sequence model)
- Escherichia coli O157:H7 (strain EC4115 / EHEC): fieF, Cation-efflux pump FieF (B5YZ52; by sequence model)
- Escherichia coli O17:K52:H18 (strain UMN026 / ExPEC): fieF, Cation-efflux pump FieF (B7NFL2; by sequence model)
- Escherichia coli O1:K1 / APEC: fieF, Cation-efflux pump FieF (A1AI91; by sequence model)
- Escherichia coli O45:K1 (strain S88 / ExPEC): fieF, Cation-efflux pump FieF (B7MI47; by sequence model)
- Escherichia coli O6:H1 (strain CFT073 / ATCC 700928 / UPEC): fieF, Cation-efflux pump FieF (Q8FBD1; by sequence model)
- Escherichia coli O6:K15:H31 (strain 536 / UPEC): fieF, Cation-efflux pump FieF (Q0TAE9; by sequence model)
- Escherichia coli O7:K1 (strain IAI39 / ExPEC): fieF, Cation-efflux pump FieF (B7NU92; by sequence model)
- Escherichia coli O8 (strain IAI1): fieF, Cation-efflux pump FieF (B7M6W6; by sequence model)
- Escherichia coli O81 (strain ED1a): fieF, Cation-efflux pump FieF (B7N2Q6; by sequence model)
- Escherichia coli O9:H4 (strain HS): fieF, Cation-efflux pump FieF (A8A719; by sequence model)
- Escherichia fergusonii (strain ATCC 35469 / DSM 13698 / CCUG 18766 / IAM 14443 / JCM 21226 / LMG 7866 / NBRC 102419 / NCTC 12128 / CDC 0568-73): fieF, Cation-efflux pump FieF (B7LVD0; by sequence model)
- Klebsiella pneumoniae: fieF, Cation-efflux pump FieF (Q8RR17; by sequence model)
- Klebsiella pneumoniae subsp. pneumoniae (strain ATCC 700721 / MGH 78578): fieF, Cation-efflux pump FieF (A6TGB7; by sequence model)
- Klebsiella variicola (strain 342) (Klebsiella pneumoniae): fieF, Cation-efflux pump FieF (B5XZ41; by sequence model)
- Pectobacterium atrosepticum (strain SCRI 1043 / ATCC BAA-672) (Erwinia carotovora subsp. atroseptica): fieF, Cation-efflux pump FieF (Q6CZ45; by sequence model)
- Pectobacterium carotovorum subsp. carotovorum (strain PC1): fieF, Cation-efflux pump FieF (C6DHK1; by sequence model)
- Salmonella agona (strain SL483): fieF, Cation-efflux pump FieF (B5F0P5; by sequence model)
- Salmonella arizonae (strain ATCC BAA-731 / CDC346-86 / RSK2980): fieF, Cation-efflux pump FieF (A9MI51; by sequence model)
- Salmonella choleraesuis (strain SC-B67): fieF, Cation-efflux pump FieF (Q57HF4; by sequence model)
- Salmonella dublin (strain CT_02021853): fieF, Cation-efflux pump FieF (B5FPR1; by sequence model)
- Salmonella enteritidis PT4 (strain P125109): fieF, Cation-efflux pump FieF (B5QWZ4; by sequence model)
- Salmonella gallinarum (strain 287/91 / NCTC 13346): fieF, Cation-efflux pump FieF (B5RFB0; by sequence model)
- Salmonella heidelberg (strain SL476): fieF, Cation-efflux pump FieF (B4TCJ9; by sequence model)
- Salmonella newport (strain SL254): fieF, Cation-efflux pump FieF (B4T048; by sequence model)
- Salmonella paratyphi A (strain AKU_12601): fieF, Cation-efflux pump FieF (B5BJI1; by sequence model)
- Salmonella paratyphi A (strain ATCC 9150 / SARB42): fieF, Cation-efflux pump FieF (Q5PIR7; by sequence model)
- Salmonella paratyphi B (strain ATCC BAA-1250 / SPB7): fieF, Cation-efflux pump FieF (A9MZE6; by sequence model)
- Salmonella paratyphi C (strain RKS4594): fieF, Cation-efflux pump FieF (C0Q413; by sequence model)
- Salmonella schwarzengrund (strain CVM19633): fieF, Cation-efflux pump FieF (B4TPS5; by sequence model)
- Salmonella typhi: fieF, Cation-efflux pump FieF (Q8Z2W4; by sequence model)
- Salmonella typhimurium (strain LT2 / SGSC1412 / ATCC 700720): fieF, Cation-efflux pump FieF (Q8ZKR4; by sequence model)
- Serratia proteamaculans (strain 568): fieF, Cation-efflux pump FieF (A8GLB1; by sequence model)
- Shigella boydii serotype 18 (strain CDC 3083-94 / BS512): fieF, Cation-efflux pump FieF (B2TVQ7; by sequence model)
- Shigella boydii serotype 4 (strain Sb227): fieF, Cation-efflux pump FieF (Q31U75; by sequence model)
- Shigella dysenteriae serotype 1 (strain Sd197): fieF, Cation-efflux pump FieF (Q32A79; by sequence model)
- Shigella flexneri: fieF, Cation-efflux pump FieF (Q83PD6; by sequence model)
- Shigella flexneri serotype 5b (strain 8401): fieF, Cation-efflux pump FieF (Q0SZA5; by sequence model)
- Shigella sonnei (strain Ss046): fieF, Cation-efflux pump FieF (Q3YV63; by sequence model)
- Yersinia enterocolitica serotype O:8 / biotype 1B (strain NCTC 13174 / 8081): fieF, Cation-efflux pump FieF (A1JHZ2; by sequence model)
- Yersinia pestis: fieF, Cation-efflux pump FieF (Q8ZJL7; by sequence model)
- Yersinia pestis (strain Pestoides F): fieF, Cation-efflux pump FieF (A4TSA8; by sequence model)
- Yersinia pestis bv. Antiqua (strain Angola): fieF, Cation-efflux pump FieF (A9R6A2; by sequence model)
- Yersinia pestis bv. Antiqua (strain Antiqua): fieF, Cation-efflux pump FieF (Q1C296; by sequence model)
- Yersinia pestis bv. Antiqua (strain Nepal516): fieF, Cation-efflux pump FieF (Q1CD32; by sequence model)
- Yersinia pseudotuberculosis serotype I (strain IP32953): fieF, Cation-efflux pump FieF (Q66GA9; by sequence model)
- Yersinia pseudotuberculosis serotype IB (strain PB1/+): fieF, Cation-efflux pump FieF (B2JZA2; by sequence model)
- Yersinia pseudotuberculosis serotype O:3 (strain YPIII): fieF, Cation-efflux pump FieF (B1JQU5; by sequence model)

Literature: PMID:14715669, PMID:16049012, PMID:16790427
